Relations of Homo sapiens PHF5A in Comparative Toxicogenomics Database, through Pathway Commons
Pathway Commons computed the links between genes from records about chemicals. Many just mean that two genes share a chemical or a treatment in the cited papers.

PHF5A has its expression controlled by INS [PMID 28628672].
PHF5A has its state changed by OGA.
PHF5A is affected by 3-isobutyl-1-methyl-7H-xanthine [PMID 28628672]; 4,4'-sulfonyldiphenol [PMID 28628672, 34186270]; Arsenic Trioxide [PMID 25419056]; Delta(9)-tetrahydrocannabinol [PMID 29691375]; FR900359 [PMID 37730182]; Lactic Acid [PMID 30851411]; Resveratrol [PMID 23557933]; amiodarone [PMID 19774075]; benzo[a]pyrene diol epoxide I [PMID 20018196]; bisphenol A [PMID 31629898, 34186270]; butanal [PMID 26079696]; cadmium dichloride [PMID 26472689]; crocidolite asbestos [PMID 17331233, 29523930]; dexamethasone [PMID 28628672]; enzyme inhibitor [PMID 23301498]; ethanol [PMID 29432896]; folic acid [PMID 27293554]; indometacin [PMID 28628672]; ivermectin [PMID 32959892]; lead(0) [PMID 19921347]; phenol red [PMID 31629898]; picoxystrobin [PMID 33512557]; polycyclic arene [PMID 22579512]; ribonucleotide; silicon dioxide [PMID 25895662].
PHF5A is affected by trichostatin A [PMID 28542535]; tunicamycin [PMID 29453283]; valproic acid [PMID 23179753, 27188386].